Complex: MYCL-MAX transcriptional activator complex
Organism: Homo sapiens
Complex Portal accession: CPX-2548

Proto-oncogenic transcriptional activator recognizing E box hexanucleotides containing the DNA consensus sequence CACGTG within gene promoters. The MYCL-MAX heterodimer upregulates gene transcription by interaction with TATA binding protein (TBP, P20226), which in turn upregulates RNA polymerase transcription of the gene. Role in cellular proliferation and division.

Properties: On binding to its obligatory partner MAX, a bHLHZip protein, the C-terminal domain of the intrinsically disordered protein MYCL forms an ordered alpha-helical structure that extends into a left-handed coiled coil formed by the two leucine zipper motifs. This stable four-helix bundle binds to specific DNA sequences, such as CACGTG E-box motifs. Dimerization is driven by the leucine zipper and the HLH motifs, while the basic regions interact with DNA.

Gene Ontology: nucleus (GO:0005634); Myc-Max complex (GO:0071943); DNA-binding transcription factor activity (GO:0003700); positive regulation of DNA-templated transcription (GO:0045893); E-box binding (GO:0070888)

Components:
- MYCL (Protein L-Myc, UniProt P12524)
- MAX (Protein max, UniProt P61244)

Evidence: biological system reconstruction evidence based on paralogy evidence used in manual assertion (ECO:0005546)
References: PMID 24384812